clindamycin phosphate
Mus musculus, Comparative Toxicogenomics Database, MeSH C007084

Clindamycin phosphate results in decreased activity of protein:
- Pon1 (PMID 16880604)
